Reaction: H2O + Ethylamine + Acceptor <-> NH3 + Acetaldehyde + Reduced acceptor (SABIO-RK)

Paracoccus denitrificans: methylamine dehydrogenase (amicyanin) (EC 1.4.9.1).
  H2O + Ethylamine + Acceptor => Acetaldehyde + Reduced acceptor + NH3; rate law Michaelis-Menten; recombinant; pH 7.5, 30 °C; kcat 24 ± 1 s^-1, concentration(Acceptor) 0.00017 M, concentration(unknown compound) 1.6e-08 M, concentration(Acceptor) 0.0048 M, Km(Ethylamine) 1.9e-05 ± 1e-06 M
Paracoccus denitrificans: methylamine dehydrogenase (amicyanin) (EC 1.4.9.1), mauA (P22619), mauB (P29894), mauB (P29894). Source: Steady-state kinetic analysis of the quinoprotein methylamine dehydrogenase from Paracoccus denitrificans (PMID 2775197).
  Ethylamine + H2O + Acceptor => Reduced acceptor + NH3 + Acetaldehyde; rate law Ping Pong; pH 7.5, 30 °C; Vmax/Km(Ethylamine) 8.167 l g^-1 s^-1, concentration(unknown compound) 1.6e-08 M, concentration(Acceptor) 0.005 M, Km(Ethylamine) 1.8e-05 M
  Ethylamine + H2O + Acceptor => Acetaldehyde + NH3 + Reduced acceptor